Pathway figure: Pathway analysis of genes and enzymes involved in carotenoid metabolism
Paper: Grapevine Plasticity in Response to an Altered Microclimate: Sauvignon Blanc Modulates Specific Metabolites in Response to Increased Berry Exposure. Philip R. Young, et al. Plant Physiol. 2016 Mar;170(3):1235-1254. PMC4775134, Figure 7
Candidate Homo sapiens genes, from OCR of the figure and alias matching: CS

Caption: Pathway analysis of genes and enzymes involved in carotenoid metabolism. The heat maps represent the transcript (purple-red) and metabolite (green-red) data (log2 scaled and mean centered). Reactions that have not been fully elucidated are indicated with dotted lines. Enzymes involved in the branch points in carotenoid metabolism are indicated with red arrows.
